Organism: Homo sapiens

Regulation collected from pathway and interaction resources:
[this gene product] ([this gene product]) activates [this gene product] [HPRD, HPRD-phos, Kinexus, PhosphoSite, SIGNOR, iPTMnet; PMID 11875070, 16336213, 16484222, 28467781]
CSK (Tyrosine-protein kinase CSK) acts on [this gene product] [HPRD, HPRD-phos, PhosphoSite, iPTMnet; PMID 11875070]
PPP2CA (Serine/threonine-protein phosphatase 2A catalytic subunit alpha isoform) inhibits [this gene product] [SIGNOR; PMID 16336213]
PTPN1 (Tyrosine-protein phosphatase non-receptor type 1) inhibits [this gene product] [SIGNOR; PMID 16336213]
Signalling regulators without a cited paper, each activates [this gene product]: RET [Wang]
Dephosphorylation at Thr175 by PPP2CA [SIGNOR; PMID 16336213]
Phosphorylation at Thr175 by [this gene product] [HPRD, KEA, PhosphoSite, SIGNOR; PMID 11875070, 16484222, 16336213]; PPP2CA [SIGNOR; PMID 16336213]; CSK [HPRD, KEA, PhosphoSite; PMID 11875070]
Dephosphorylation at Tyr177 by PTPN1 [SIGNOR; PMID 16336213]
Phosphorylation at Tyr177 by [this gene product] [HPRD, KEA, PhosphoSite, SIGNOR; PMID 11875070, 16484222, 16336213]; PTPN1 [SIGNOR; PMID 16336213]; CSK [HPRD, KEA, PhosphoSite; PMID 11875070]
Phosphorylation at Ser192 by [this gene product] [KEA, PhosphoSite; PMID 16336213]
Phosphorylation at Thr192 by [this gene product] [KEA; PMID 11875070]
Phosphorylation at Tyr194 by [this gene product] [KEA; PMID 11875070]
Phosphorylation at Ser331 by [this gene product] [KEA, PhosphoSite; PMID 16336213]
Phosphorylation at Thr352 by [this gene product] [KEA, PhosphoSite; PMID 16336213]
Phosphorylation at Ser362 by [this gene product] [KEA, PhosphoSite; PMID 16336213]
Phosphorylation at Ser379 by [this gene product] [KEA, PhosphoSite; PMID 16336213]
Phosphorylation at Thr381 by [this gene product] [KEA, PhosphoSite; PMID 16336213]
Binding partners, no direction known: CDK2 [HINT, IntAct; PMID 25852190, 33961781]

Intercellular roles and location: ecm, intracellular, receptor, tight junction

Target: MAPK15
Identifier: Q8TD08
Protein name: Mitogen-activated protein kinase 15